AT3G49050, alpha/beta-Hydrolases superfamily protein (Arabidopsis thaliana)

Lipid-related gene in the LIPID MAPS Proteome Database (LMP009828). Gene ID 824066. UniProt Q9SMU2.

GO function: hydrolase activity (IEA)
GO process: lipid catabolic process (IEA)
Domains: Alpha/Beta hydrolase fold; Fungal lipase-like domain; Mono/diacylglycerol_lipase_N